One subsystem of iYS1720, a genome-scale metabolic model of Salmonella pan-reactome: 537 reactions and 296 genes (part 2 of 5).

109. Lipopolysaccharide with long O-antigen consisting of 25 repeat units group O:9 46 lpt translocase via ATP binding cassette
   Lipopolysaccharide O:9 46: Lipid A - [Undecaprenyl-diphosphate-galactose-(alpha 1->3)-rhamnose-(alpha 1->4)-mannose-(alpha1->3)-tyvelose] 25 [periplasm] => Lipopolysaccharide O:9 46: Lipid A - [Undecaprenyl-diphosphate-galactose-(alpha 1->3)-rhamnose-(alpha 1->4)-mannose-(alpha1->3)-tyvelose] 25 [extracellular space]
   Genes: STM3317 and STM3318 and STM3319 and STM4479 and STM4480

110. O-antigen group O:9 polymerase for a very long O antigen chain length (>100 repeat units)
   100 Undecaprenyl-diphosphate-galactose-(alpha 1->3)-rhamnose-(alpha 1->4)-mannose-(alpha1->3)-tyvelose => Periplasmic O antigen group O:9 polysaccharide with a very long chain length (100 repeat units) + 99 Undecaprenyl diphosphate  (periplasm)
   Genes: Rfc and FepE

111. Very long O-antigen group O:9 ligase
   Periplasmic O antigen group O:9 polysaccharide with a very long chain length (100 repeat units) + Core oligosaccharide lipid A => Periplasmic lipopolysaccharide group O:9 with a very long O antigen polysaccharide + H+ + Undecaprenyl diphosphate  (periplasm)
   Genes: RfaL

112. Very long O-antigen group O:9 periplasmic translocase via ABC transporter
   Periplasmic lipopolysaccharide group O:9 with a very long O antigen polysaccharide [periplasm] => Periplasmic lipopolysaccharide group O:9 with a very long O antigen polysaccharide [extracellular space]
   Genes: STM3317 and STM3318 and STM3319 and STM4479 and STM4480

113. O-antigen group O:9 46 27 polymerase yielding a long O antigen length (25 repeat units)
   25 Undecaprenyl-diphosphate-galactose-(alpha 1->3)-rhamnose-(alpha 1->4)-mannose-(alpha1->3)-tyvelose => Periplasmic O antigen group O:9 46 27 polysaccharide with a long chain length (25 repeat units + 24 Undecaprenyl diphosphate  (periplasm)
   Genes: AAC38177_AT1 and WzzB

114. Long O-antigen consisting of 25 repeat units group O:9 46 27 to lipopolysaccharide ligase
   Periplasmic O antigen group O:9 46 27 polysaccharide with a long chain length (25 repeat units + Core oligosaccharide lipid A => Periplasmic lipopolysaccharide group O:9 46 27 with a long O antigen polysaccharide + H+ + Undecaprenyl diphosphate  (periplasm)
   Genes: RfaL

115. O-antigen group O:9 46 polymerase yielding a short O antigen length (15 repeat units)
   5 Undecaprenyl-diphosphate-galactose-(alpha 1->3)-rhamnose-(alpha 1->4)-mannose-(alpha1->3)-tyvelose => [Undecaprenyl-diphosphate-galactose-(alpha 1->3)-rhamnose-(alpha 1->4)-mannose-(alpha1->3)-tyvelose] 15 + 4 Undecaprenyl diphosphate  (periplasm)
   Genes: Wzy and SRR1753758_07505

116. Short O-antigen polysaccharide consisting of 15 repeat units group O:9 46 to lipopolysaccharide ligase
   [Undecaprenyl-diphosphate-galactose-(alpha 1->3)-rhamnose-(alpha 1->4)-mannose-(alpha1->3)-tyvelose] 15 + Core oligosaccharide lipid A => Lipopolysaccharide O:9 46: Lipid A - [Undecaprenyl-diphosphate-galactose-(alpha 1->3)-rhamnose-(alpha 1->4)-mannose-(alpha1->3)-tyvelose] 15 + H+ + Undecaprenyl diphosphate  (periplasm)
   Genes: RfaL

117. Lipopolysaccharide with a short O-antigen consisting of 15 repeat units group O:9 46 lpt translocase via ATP binding cassette
   Lipopolysaccharide O:9 46: Lipid A - [Undecaprenyl-diphosphate-galactose-(alpha 1->3)-rhamnose-(alpha 1->4)-mannose-(alpha1->3)-tyvelose] 15 [periplasm] => Lipopolysaccharide O:9 46: Lipid A - [Undecaprenyl-diphosphate-galactose-(alpha 1->3)-rhamnose-(alpha 1->4)-mannose-(alpha1->3)-tyvelose] 15 [extracellular space]
   Genes: STM3317 and STM3318 and STM3319 and STM4479 and STM4480

118. O-antigen group O:9 46 27 polymerase yielding a very long O antigen chain length (100 repeat units)
   100 Undecaprenyl-diphosphate-galactose-(alpha 1->3)-rhamnose-(alpha 1->4)-mannose-(alpha1->3)-tyvelose => Periplasmic O antigen group O:9 46 27 polysaccharide with a very long chain length (100 repeat units) + 99 Undecaprenyl diphosphate  (periplasm)
   Genes: AAC38177_AT1 and FepE

119. Very long O-antigen consisting of 100 repeat units group O:9 46 27 to lipopolysaccharide ligase
   Periplasmic O antigen group O:9 46 27 polysaccharide with a very long chain length (100 repeat units) + Core oligosaccharide lipid A => Periplasmic lipopolysaccharide group O:9 46 27 with a very long O antigen polysaccharide + H+ + Undecaprenyl diphosphate  (periplasm)
   Genes: RfaL

120. O-antigen group O:9 polymerase for a long O antigen chain length (16-35 repeat units)
   25 Undecaprenyl-diphosphate-galactose-(alpha 1->3)-rhamnose-(alpha 1->4)-mannose-(alpha1->3)-tyvelose => Periplasmic O antigen group O:9 polysaccharide with a long chain length (25 repeat units) + 24 Undecaprenyl diphosphate  (periplasm)
   Genes: Rfc and WzzB

121. Long O-antigen group O:9 ligase
   Periplasmic O antigen group O:9 polysaccharide with a long chain length (25 repeat units) + Core oligosaccharide lipid A => Extracellular lipopolysaccharide group O:9 with a long O antigen polysaccharide + H+ + Undecaprenyl diphosphate  (periplasm)
   Genes: RfaL

122. Long O-antigen group O:9 periplasmic translocase via ABC transporter
   Extracellular lipopolysaccharide group O:9 with a long O antigen polysaccharide [periplasm] => Extracellular lipopolysaccharide group O:9 with a long O antigen polysaccharide [extracellular space]
   Genes: STM3317 and STM3318 and STM3319 and STM4479 and STM4480

123. O-antigen group O:9 46 polymerase yielding a very long O antigen chain length (100 repeat units)
   100 Undecaprenyl-diphosphate-galactose-(alpha 1->3)-rhamnose-(alpha 1->4)-mannose-(alpha1->3)-tyvelose => [Undecaprenyl-diphosphate-galactose-(alpha 1->3)-rhamnose-(alpha 1->4)-mannose-(alpha1->3)-tyvelose] 100 + 99 Undecaprenyl diphosphate  (periplasm)
   Genes: Wzy and FepE

124. Very long O-antigen consisting of 100 repeat units group O:9 46 to lipopolysaccharide ligase
   [Undecaprenyl-diphosphate-galactose-(alpha 1->3)-rhamnose-(alpha 1->4)-mannose-(alpha1->3)-tyvelose] 100 + Core oligosaccharide lipid A => Lipopolysaccharide O:9 46: Lipid A - [Undecaprenyl-diphosphate-galactose-(alpha 1->3)-rhamnose-(alpha 1->4)-mannose-(alpha1->3)-tyvelose] 100 + H+ + Undecaprenyl diphosphate  (periplasm)
   Genes: RfaL

125. Lipopolysaccharide with very long O-antigen consisting of 100 repeat units group O:9 46 lpt translocase via ATP binding cassette
   Lipopolysaccharide O:9 46: Lipid A - [Undecaprenyl-diphosphate-galactose-(alpha 1->3)-rhamnose-(alpha 1->4)-mannose-(alpha1->3)-tyvelose] 100 [periplasm] => Lipopolysaccharide O:9 46: Lipid A - [Undecaprenyl-diphosphate-galactose-(alpha 1->3)-rhamnose-(alpha 1->4)-mannose-(alpha1->3)-tyvelose] 100 [extracellular space]
   Genes: STM3317 and STM3318 and STM3319 and STM4479 and STM4480

126. O-antigen group O:9 polymerase for a short O antigen length (11-17 repeat units)
   5 Undecaprenyl-diphosphate-galactose-(alpha 1->3)-rhamnose-(alpha 1->4)-mannose-(alpha1->3)-tyvelose => Periplasmic O antigen group O:9 polysaccharide with a short chain length (15 repeat units) + 4 Undecaprenyl diphosphate  (periplasm)
   Genes: Rfc and SRR1753758_07505

127. Short O-antigen group O:9 ligase
   Periplasmic O antigen group O:9 polysaccharide with a short chain length (15 repeat units) + Core oligosaccharide lipid A => Periplasmic lipopolysaccharide group O:9 with a short O antigen polysaccharide + H+ + Undecaprenyl diphosphate  (periplasm)
   Genes: RfaL

128. Short O-antigen group O:9 periplasmic translocase via ABC transporter
   Periplasmic lipopolysaccharide group O:9 with a short O antigen polysaccharide [periplasm] => Periplasmic lipopolysaccharide group O:9 with a short O antigen polysaccharide [extracellular space]
   Genes: STM3317 and STM3318 and STM3319 and STM4479 and STM4480

129. Paratosyltransferase man(a1-3)par
   CDP-alpha-D-paratose + Periplasmic O antigen group O:1 3 19 repeat unit on undecaprenyl diphosphate carrier => CDP + H+ + Periplasmic O antigen group O:2 repeat unit on undecaprenyl diphosphate carrier  (cytosol)
   Genes: fig_54388_123_peg_3377

130. O antigen group O:2 flippase
   Periplasmic O antigen group O:2 repeat unit on undecaprenyl diphosphate carrier [cytosol] => Periplasmic O antigen group O:2 repeat unit on undecaprenyl diphosphate carrier [periplasm]
   Genes: fig_54388_123_peg_3376

131. O-antigen group O:2 polymerase yielding a very long O antigen chain length (100 repeat units)
   100 Periplasmic O antigen group O:2 repeat unit on undecaprenyl diphosphate carrier => Periplasmic O antigen group O:2 polysaccharide with a very long chain length (100 repeat units) + 99 Undecaprenyl diphosphate  (periplasm)
   Genes: Rfc and FepE

132. Very long O-antigen consisting of 100 repeat units group O:2 to lipopolysaccharide ligase
   Periplasmic O antigen group O:2 polysaccharide with a very long chain length (100 repeat units) + Core oligosaccharide lipid A => Periplasmic lipopolysaccharide group O:2 with a very long O antigen polysaccharide + H+ + Undecaprenyl diphosphate  (periplasm)
   Genes: RfaL

133. Lipopolysaccharide with very long O-antigen consisting of 100 repeat units group O:2 lpt translocase via ATP binding cassette
   Periplasmic lipopolysaccharide group O:2 with a very long O antigen polysaccharide [periplasm] => Periplasmic lipopolysaccharide group O:2 with a very long O antigen polysaccharide [extracellular space]
   Genes: STM3317 and STM3318 and STM3319 and STM4479 and STM4480

134. O-antigen group O:2 polymerase yielding a long O antigen chain length (25 repeat units)
   25 Periplasmic O antigen group O:2 repeat unit on undecaprenyl diphosphate carrier => Periplasmic O antigen group O:2 polysaccharide with a long chain length (25 repeat units) + 24 Undecaprenyl diphosphate  (periplasm)
   Genes: Rfc and WzzB

135. Long O-antigen consisting of 25 repeat units group O:2 to lipopolysaccharide ligase
   Periplasmic O antigen group O:2 polysaccharide with a long chain length (25 repeat units) + Core oligosaccharide lipid A => Extracellular lipopolysaccharide group O:2 with a long O antigen polysaccharide + H+ + Undecaprenyl diphosphate  (periplasm)
   Genes: RfaL

136. Lipopolysaccharide with long O-antigen consisting of 25 repeat units group O:2 lpt translocase via ATP binding cassette
   Extracellular lipopolysaccharide group O:2 with a long O antigen polysaccharide [periplasm] => Extracellular lipopolysaccharide group O:2 with a long O antigen polysaccharide [extracellular space]
   Genes: STM3317 and STM3318 and STM3319 and STM4479 and STM4480

137. O-antigen group O:2 polymerase yielding a short O antigen length (15 repeat units)
   5 Periplasmic O antigen group O:2 repeat unit on undecaprenyl diphosphate carrier => Periplasmic O antigen group O:2 polysaccharide with a short chain length (15 repeat units) + 4 Undecaprenyl diphosphate  (periplasm)
   Genes: Rfc and SRR1753758_07505

138. Short O-antigen polysaccharide consisting of 15 repeat units group O:2 to lipopolysaccharide ligase
   Periplasmic O antigen group O:2 polysaccharide with a short chain length (15 repeat units) + Core oligosaccharide lipid A => Periplasmic lipopolysaccharide group O:2 with a short O antigen polysaccharide + H+ + Undecaprenyl diphosphate  (periplasm)
   Genes: RfaL

139. Lipopolysaccharide with a short O-antigen consisting of 15 repeat units group O:2 lpt translocase via ATP binding cassette
   Periplasmic lipopolysaccharide group O:2 with a short O antigen polysaccharide [periplasm] => Periplasmic lipopolysaccharide group O:2 with a short O antigen polysaccharide [extracellular space]
   Genes: STM3317 and STM3318 and STM3319 and STM4479 and STM4480

140. Ribitol-5-phosphate 1-dehydrogenase
   H+ + NADPH + D-Ribulose 5-phosphate => NADP+ + D-ribitol 5-phosphate  (cytosol)
   Genes: AFW04864_AT1

141. Ribitol-5-phosphate cytidylyltransferase
   CTP + H+ + D-ribitol 5-phosphate => CDP-ribitol + Diphosphate  (cytosol)
   Genes: AFW04864_AT1

142. O antigen group O:56 repeat unit synthesis by glycosyltransferase reactions (lumped)
   CDP-ribitol + DTDP-N-acetylviosamine + UDP-N-acetyl-D-galactosamine + Undecaprenyl diphospho N-acetyl-glucosamine => CDP + Periplasmic O antigen group O:56 repeat unit on undecaprenyl diphosphate carrier + 2 UDP  (cytosol)
   Genes: fig_1243604_3_peg_709 and fig_1243604_3_peg_713 and fig_1243604_3_peg_716

143. O antigen group O:56 flippase
   Periplasmic O antigen group O:56 repeat unit on undecaprenyl diphosphate carrier [cytosol] => Periplasmic O antigen group O:56 repeat unit on undecaprenyl diphosphate carrier [periplasm]
   Genes: fig_1243604_3_peg_711

144. O-antigen group O:56 polymerase yielding a short O antigen length (15 repeat units)
   5 Periplasmic O antigen group O:56 repeat unit on undecaprenyl diphosphate carrier => Periplasmic O antigen group O:56 polysaccharide with a short chain length (15 repeat units) + 4 Undecaprenyl diphosphate  (periplasm)
   Genes: fig_1243604_3_peg_712 and SRR1753758_07505

145. Short O-antigen polysaccharide consisting of 15 repeat units group O:56 to lipopolysaccharide ligase
   Periplasmic O antigen group O:56 polysaccharide with a short chain length (15 repeat units) + Core oligosaccharide lipid A => Periplasmic lipopolysaccharide group O:56 with a short O antigen polysaccharide + H+ + Undecaprenyl diphosphate  (periplasm)
   Genes: RfaL

146. Lipopolysaccharide with long O-antigen consisting of 25 repeat units group O:56 lpt translocase via ATP binding cassette
   Periplasmic lipopolysaccharide group O:56 with a short O antigen polysaccharide [periplasm] => Periplasmic lipopolysaccharide group O:56 with a short O antigen polysaccharide [extracellular space]
   Genes: STM3317 and STM3318 and STM3319 and STM4479 and STM4480

147. O-antigen group O:56 polymerase yielding a very long O antigen chain length (100 repeat units)
   100 Periplasmic O antigen group O:56 repeat unit on undecaprenyl diphosphate carrier => Periplasmic O antigen group O:56 polysaccharide with a very long chain length (100 repeat units) + 99 Undecaprenyl diphosphate  (periplasm)
   Genes: fig_1243604_3_peg_712 and FepE

148. Very long O-antigen consisting of 100 repeat units group O:56 to lipopolysaccharide ligase
   Periplasmic O antigen group O:56 polysaccharide with a very long chain length (100 repeat units) + Core oligosaccharide lipid A => Periplasmic lipopolysaccharide group O:56 with a very long O antigen polysaccharide + H+ + Undecaprenyl diphosphate  (periplasm)
   Genes: RfaL

149. O-antigen group O:56 polymerase yielding a long O antigen length (25 repeat units)
   25 Periplasmic O antigen group O:56 repeat unit on undecaprenyl diphosphate carrier => Periplasmic O antigen group O:56 polysaccharide with a long chain length (25 repeat units + 24 Undecaprenyl diphosphate  (periplasm)
   Genes: fig_1243604_3_peg_712 and WzzB

150. Long O-antigen consisting of 25 repeat units group O:56 to lipopolysaccharide ligase
   Periplasmic O antigen group O:56 polysaccharide with a long chain length (25 repeat units + Core oligosaccharide lipid A => Periplasmic lipopolysaccharide group O:56 with a long O antigen polysaccharide + H+ + Undecaprenyl diphosphate  (periplasm)
   Genes: RfaL

151. Lumped glycosyltransferase reactions group O:47: UDP-2,6-dideoxy-2-acetamidino-beta-L-galactosyltransferase, galactosyltransferase, ribofuranosyltransferase
   CDP-ribitol + UDP-2,6-dideoxy-2-acetamidino-beta-L-galactose + UDPgalactose + Undecaprenyl diphospho N-acetyl-glucosamine => CDP + Periplasmic O antigen group O:47 repeat unit on undecaprenyl diphosphate carrier + 2 UDP  (cytosol)
   Genes: AFW04766_AT1 or AFW04866_AT1 or AFW04868_AT1 or AFW04875_AT1

152. O antigen group O:47 flippase
   Periplasmic O antigen group O:47 repeat unit on undecaprenyl diphosphate carrier [cytosol] => Periplasmic O antigen group O:47 repeat unit on undecaprenyl diphosphate carrier [periplasm]
   Genes: AFW04865_AT1

153. O-antigen group O:47 polymerase yielding a short O antigen length (15 repeat units)
   5 Periplasmic O antigen group O:47 repeat unit on undecaprenyl diphosphate carrier => Periplasmic O antigen group O:47 polysaccharide with a short chain length (15 repeat units) + 4 Undecaprenyl diphosphate  (periplasm)
   Genes: AFW04867_AT1 and SRR1753758_07505

154. Short O-antigen polysaccharide consisting of 15 repeat units group O:47 to lipopolysaccharide ligase
   Periplasmic O antigen group O:47 polysaccharide with a short chain length (15 repeat units) + Core oligosaccharide lipid A => Extracellular lipopolysaccharide group O:47 with a short O antigen polysaccharide + H+ + Undecaprenyl diphosphate  (periplasm)
   Genes: RfaL

155. Lipopolysaccharide with a short O-antigen consisting of 15 repeat units group O:47 lpt translocase via ATP binding cassette
   Extracellular lipopolysaccharide group O:47 with a short O antigen polysaccharide [periplasm] => Extracellular lipopolysaccharide group O:47 with a short O antigen polysaccharide [extracellular space]
   Genes: STM3317 and STM3318 and STM3319 and STM4479 and STM4480

156. O-antigen group O:47 polymerase yielding a long O antigen chain length (25 repeat units)
   25 Periplasmic O antigen group O:47 repeat unit on undecaprenyl diphosphate carrier => Periplasmic O antigen group O:47 polysaccharide with a long chain length (25 repeat units) + 24 Undecaprenyl diphosphate  (periplasm)
   Genes: AFW04867_AT1 and WzzB

157. Long O-antigen consisting of 25 repeat units group O:47 to lipopolysaccharide ligase
   Periplasmic O antigen group O:47 polysaccharide with a long chain length (25 repeat units) + Core oligosaccharide lipid A => Periplasmic lipopolysaccharide group O:47 with a long O antigen polysaccharide + H+ + Undecaprenyl diphosphate  (periplasm)
   Genes: RfaL

158. Lipopolysaccharide with long O-antigen consisting of 25 repeat units group O:47 lpt translocase via ATP binding cassette
   Periplasmic lipopolysaccharide group O:47 with a long O antigen polysaccharide [periplasm] => Periplasmic lipopolysaccharide group O:47 with a long O antigen polysaccharide [extracellular space]
   Genes: STM3317 and STM3318 and STM3319 and STM4479 and STM4480

159. O-antigen group O:47 polymerase yielding a very long O antigen chain length (100 repeat units)
   100 Periplasmic O antigen group O:47 repeat unit on undecaprenyl diphosphate carrier => Periplasmic O antigen group O:47 polysaccharide with a very long chain length (100 repeat units) + 99 Undecaprenyl diphosphate  (periplasm)
   Genes: AFW04867_AT1 and FepE

160. Very long O-antigen consisting of 100 repeat units group O:47 to lipopolysaccharide ligase
   Periplasmic O antigen group O:47 polysaccharide with a very long chain length (100 repeat units) + Core oligosaccharide lipid A => Extracellular lipopolysaccharide group O:47 with a very long O antigen polysaccharide + H+ + Undecaprenyl diphosphate  (periplasm)
   Genes: RfaL

161. Lipopolysaccharide with very long O-antigen consisting of 100 repeat units group O:47 lpt translocase via ATP binding cassette
   Extracellular lipopolysaccharide group O:47 with a very long O antigen polysaccharide [periplasm] => Extracellular lipopolysaccharide group O:47 with a very long O antigen polysaccharide [extracellular space]
   Genes: STM3317 and STM3318 and STM3319 and STM4479 and STM4480

162. N-acetyl-alpha-D-glucosaminyl-diphospho-ditrans,octacis-undecaprenol 4-epimerase
   Undecaprenyl diphospho N-acetyl-glucosamine => N-acetyl-alpha-D-galactosaminyl-diphospho-ditrans,octacis-undecaprenol  (cytosol)
   Genes: Q8X7P7_AT1

163. Lumped glycosyltransferase reactions group O:28ac: acetylquinovosaminyltransferase, ribofuranosyltransferase, galactosyltransferase
   DTDPglucose + DTDP-3-acetamido-alpha-D-fucose + DTDP-L-rhamnose + N-acetyl-alpha-D-galactosaminyl-diphospho-ditrans,octacis-undecaprenol + UDPgalactose => 3 DTDP + Cytoplasmic O antigen group O:28ac repeat unit on undecaprenyl diphosphate carrier + UDP  (cytosol)
   Genes: ADI77015_AT1 or ADI77020_AT1 or ADI77022_AT1

164. O antigen group O:28ac flippase
   Cytoplasmic O antigen group O:28ac repeat unit on undecaprenyl diphosphate carrier [cytosol] => Cytoplasmic O antigen group O:28ac repeat unit on undecaprenyl diphosphate carrier [periplasm]
   Genes: ADI77019_AT1

165. O-antigen group O:28ac polymerase yielding a long O antigen chain length (25 repeat units)
   25 Cytoplasmic O antigen group O:28ac repeat unit on undecaprenyl diphosphate carrier => Periplasmic O antigen group O:28ac polysaccharide with a long chain length (25 repeat units) + 24 Undecaprenyl diphosphate  (periplasm)
   Genes: ADI77021_AT1 and WzzB

166. Long O-antigen consisting of 25 repeat units group O:28ac to lipopolysaccharide ligase
   Periplasmic O antigen group O:28ac polysaccharide with a long chain length (25 repeat units) + Core oligosaccharide lipid A => Periplasmic lipopolysaccharide group O:28ac with a long O antigen polysaccharide + H+ + Undecaprenyl diphosphate  (periplasm)
   Genes: RfaL

167. Lipopolysaccharide with long O-antigen consisting of 25 repeat units group O:28ac lpt translocase via ATP binding cassette
   Periplasmic lipopolysaccharide group O:28ac with a long O antigen polysaccharide [periplasm] => Periplasmic lipopolysaccharide group O:28ac with a long O antigen polysaccharide [extracellular space]
   Genes: STM3317 and STM3318 and STM3319 and STM4479 and STM4480

168. O-antigen group O:28ac polymerase yielding a very long O antigen chain length (100 repeat units)
   100 Cytoplasmic O antigen group O:28ac repeat unit on undecaprenyl diphosphate carrier => Periplasmic O antigen group O:28ac polysaccharide with a very long chain length (100 repeat units) + 99 Undecaprenyl diphosphate  (periplasm)
   Genes: ADI77021_AT1 and FepE

169. Very long O-antigen consisting of 100 repeat units group O:28ac to lipopolysaccharide ligase
   Periplasmic O antigen group O:28ac polysaccharide with a very long chain length (100 repeat units) + Core oligosaccharide lipid A => Extracellular lipopolysaccharide group O:28ac with a very long O antigen polysaccharide + H+ + Undecaprenyl diphosphate  (periplasm)
   Genes: RfaL

170. Lipopolysaccharide with very long O-antigen consisting of 100 repeat units group O:28ac lpt translocase via ATP binding cassette
   Extracellular lipopolysaccharide group O:28ac with a very long O antigen polysaccharide [periplasm] => Extracellular lipopolysaccharide group O:28ac with a very long O antigen polysaccharide [extracellular space]
   Genes: STM3317 and STM3318 and STM3319 and STM4479 and STM4480

171. O-antigen group O:28ac polymerase yielding a short O antigen length (15 repeat units)
   5 Cytoplasmic O antigen group O:28ac repeat unit on undecaprenyl diphosphate carrier => Periplasmic O antigen group O:28ac polysaccharide with a short chain length (15 repeat units) + 4 Undecaprenyl diphosphate  (periplasm)
   Genes: ADI77021_AT1 and SRR1753758_07505

172. Short O-antigen polysaccharide consisting of 15 repeat units group O:28ac to lipopolysaccharide ligase
   Periplasmic O antigen group O:28ac polysaccharide with a short chain length (15 repeat units) + Core oligosaccharide lipid A => Extracellular lipopolysaccharide group O:28ac with a short O antigen polysaccharide + H+ + Undecaprenyl diphosphate  (periplasm)
   Genes: RfaL

173. Lipopolysaccharide with a short O-antigen consisting of 15 repeat units group O:28ac lpt translocase via ATP binding cassette
   Extracellular lipopolysaccharide group O:28ac with a short O antigen polysaccharide [periplasm] => Extracellular lipopolysaccharide group O:28ac with a short O antigen polysaccharide [extracellular space]
   Genes: STM3317 and STM3318 and STM3319 and STM4479 and STM4480

174. Lumped glycosyltransferase reactions group O:28ab: acetylquinovosaminyltransferase, ribofuranosyltransferase, galactosyltransferase
   ADPribose + DTDP-3-acetamido-alpha-D-fucose + N-acetyl-alpha-D-galactosaminyl-diphospho-ditrans,octacis-undecaprenol + 3 UDPgalactose => DTDP + Cytoplasmic O antigen group O:28ab repeat unit on undecaprenyl diphosphate carrier + 3 UDP  (cytosol)
   Genes: WbuM or WbuO or WbeD

175. O antigen group O:28ab flippase
   Cytoplasmic O antigen group O:28ab repeat unit on undecaprenyl diphosphate carrier [cytosol] => Cytoplasmic O antigen group O:28ab repeat unit on undecaprenyl diphosphate carrier [periplasm]
   Genes: Wzx

176. O-antigen group O:28ab polymerase yielding a long O antigen chain length (25 repeat units)
   25 Cytoplasmic O antigen group O:28ab repeat unit on undecaprenyl diphosphate carrier => Periplasmic O antigen group O:28ab polysaccharide with a long chain length (25 repeat units) + 24 Undecaprenyl diphosphate  (periplasm)
   Genes: Wzy and WzzB

177. Long O-antigen consisting of 25 repeat units group O:28ab to lipopolysaccharide ligase
   Periplasmic O antigen group O:28ab polysaccharide with a long chain length (25 repeat units) + Core oligosaccharide lipid A => Periplasmic lipopolysaccharide group O:28ab with a long O antigen polysaccharide + H+ + Undecaprenyl diphosphate  (periplasm)
   Genes: RfaL

178. Lipopolysaccharide with long O-antigen consisting of 25 repeat units group O:28ab lpt translocase via ATP binding cassette
   Periplasmic lipopolysaccharide group O:28ab with a long O antigen polysaccharide [periplasm] => Periplasmic lipopolysaccharide group O:28ab with a long O antigen polysaccharide [extracellular space]
   Genes: STM3317 and STM3318 and STM3319 and STM4479 and STM4480

179. O-antigen group O:28ab polymerase yielding a short O antigen length (15 repeat units)
   5 Cytoplasmic O antigen group O:28ab repeat unit on undecaprenyl diphosphate carrier => Periplasmic O antigen group O:28ab polysaccharide with a short chain length (15 repeat units) + 4 Undecaprenyl diphosphate  (periplasm)
   Genes: Wzy and SRR1753758_07505

180. Short O-antigen polysaccharide consisting of 15 repeat units group O:28ab to lipopolysaccharide ligase
   Periplasmic O antigen group O:28ab polysaccharide with a short chain length (15 repeat units) + Core oligosaccharide lipid A => Periplasmic lipopolysaccharide group O:28ab with a short O antigen polysaccharide + H+ + Undecaprenyl diphosphate  (periplasm)
   Genes: RfaL

181. Lipopolysaccharide with a short O-antigen consisting of 15 repeat units group O:28ab lpt translocase via ATP binding cassette
   Periplasmic lipopolysaccharide group O:28ab with a short O antigen polysaccharide [periplasm] => Periplasmic lipopolysaccharide group O:28ab with a short O antigen polysaccharide [extracellular space]
   Genes: STM3317 and STM3318 and STM3319 and STM4479 and STM4480

182. O-antigen group O:28ab polymerase yielding a very long O antigen chain length (100 repeat units)
   100 Cytoplasmic O antigen group O:28ab repeat unit on undecaprenyl diphosphate carrier => Periplasmic O antigen group O:28ab polysaccharide with a very long chain length (100 repeat units) + 99 Undecaprenyl diphosphate  (periplasm)
   Genes: Wzy and FepE

183. Very long O-antigen consisting of 100 repeat units group O:28ab to lipopolysaccharide ligase
   Periplasmic O antigen group O:28ab polysaccharide with a very long chain length (100 repeat units) + Core oligosaccharide lipid A => Extracellular lipopolysaccharide group O:28ab with a very long O antigen polysaccharide + H+ + Undecaprenyl diphosphate  (periplasm)
   Genes: RfaL

184. Lipopolysaccharide with very long O-antigen consisting of 100 repeat units group O:28ab lpt translocase via ATP binding cassette
   Extracellular lipopolysaccharide group O:28ab with a very long O antigen polysaccharide [periplasm] => Extracellular lipopolysaccharide group O:28ab with a very long O antigen polysaccharide [extracellular space]
   Genes: STM3317 and STM3318 and STM3319 and STM4479 and STM4480

185. Lumped glycosyltransferase reactions group O:57: rhamnosyltransferase, glucosyltransferase, acetyl-glucosaminyltransferase
   2 DTDP-L-rhamnose + UDP-N-acetyl-D-glucosamine + N-acetyl-alpha-D-galactosaminyl-diphospho-ditrans,octacis-undecaprenol + UDPglucose => 2 DTDP + Periplasmic O antigen group O:57 repeat unit on undecaprenyl diphosphate carrier + 2 UDP  (cytosol)
   Genes: AFW04882_AT1 or AFW04884_AT1 or AFW04885_AT1 or AFW04886_AT1

186. O antigen group O:57 flippase
   Periplasmic O antigen group O:57 repeat unit on undecaprenyl diphosphate carrier [cytosol] => Periplasmic O antigen group O:57 repeat unit on undecaprenyl diphosphate carrier [periplasm]
   Genes: AFW04881_AT1

187. O-antigen group O:57 polymerase yielding a long O antigen chain length (25 repeat units)
   25 Periplasmic O antigen group O:57 repeat unit on undecaprenyl diphosphate carrier => Periplasmic O antigen group O:57 polysaccharide with a long chain length (25 repeat units) + 24 Undecaprenyl diphosphate  (periplasm)
   Genes: AFW04883_AT1 and WzzB

188. Long O-antigen consisting of 25 repeat units group O:57 to lipopolysaccharide ligase
   Periplasmic O antigen group O:57 polysaccharide with a long chain length (25 repeat units) + Core oligosaccharide lipid A => Extracellular lipopolysaccharide group O:57 with a long O antigen polysaccharide + H+ + Undecaprenyl diphosphate  (periplasm)
   Genes: RfaL

189. Lipopolysaccharide with long O-antigen consisting of 25 repeat units group O:57 lpt translocase via ATP binding cassette
   Extracellular lipopolysaccharide group O:57 with a long O antigen polysaccharide [periplasm] => Extracellular lipopolysaccharide group O:57 with a long O antigen polysaccharide [extracellular space]
   Genes: STM3317 and STM3318 and STM3319 and STM4479 and STM4480

190. O-antigen group O:57 polymerase yielding a short O antigen length (15 repeat units)
   5 Periplasmic O antigen group O:57 repeat unit on undecaprenyl diphosphate carrier => Periplasmic O antigen group O:57 polysaccharide with a short chain length (15 repeat units) + 4 Undecaprenyl diphosphate  (periplasm)
   Genes: AFW04883_AT1 and SRR1753758_07505

191. Short O-antigen polysaccharide consisting of 15 repeat units group O:57 to lipopolysaccharide ligase
   Periplasmic O antigen group O:57 polysaccharide with a short chain length (15 repeat units) + Core oligosaccharide lipid A => Extracellular lipopolysaccharide group O:57 with a short O antigen polysaccharide + H+ + Undecaprenyl diphosphate  (periplasm)
   Genes: RfaL

192. Lipopolysaccharide with a short O-antigen consisting of 15 repeat units group O:57 lpt translocase via ATP binding cassette
   Extracellular lipopolysaccharide group O:57 with a short O antigen polysaccharide [periplasm] => Extracellular lipopolysaccharide group O:57 with a short O antigen polysaccharide [extracellular space]
   Genes: STM3317 and STM3318 and STM3319 and STM4479 and STM4480

193. O-antigen group O:57 polymerase yielding a very long O antigen chain length (100 repeat units)
   100 Periplasmic O antigen group O:57 repeat unit on undecaprenyl diphosphate carrier => Periplasmic O antigen group O:57 polysaccharide with a very long chain length (100 repeat units) + 99 Undecaprenyl diphosphate  (periplasm)
   Genes: AFW04883_AT1 and FepE

194. Very long O-antigen consisting of 100 repeat units group O:57 to lipopolysaccharide ligase
   Periplasmic O antigen group O:57 polysaccharide with a very long chain length (100 repeat units) + Core oligosaccharide lipid A => Extracellular lipopolysaccharide group O:57 with a very long O antigen polysaccharide + H+ + Undecaprenyl diphosphate  (periplasm)
   Genes: RfaL

195. Lipopolysaccharide with very long O-antigen consisting of 100 repeat units group O:57 lpt translocase via ATP binding cassette
   Extracellular lipopolysaccharide group O:57 with a very long O antigen polysaccharide [periplasm] => Extracellular lipopolysaccharide group O:57 with a very long O antigen polysaccharide [extracellular space]
   Genes: STM3317 and STM3318 and STM3319 and STM4479 and STM4480

196. Lumped glycosyltransferase reactions group O:66: acetyl-glucosaminyltransferase, glucosyltransferase, galactosyltransferase
   DTDPglucose + N-acetyl-alpha-D-galactosaminyl-diphospho-ditrans,octacis-undecaprenol + UDP-N-acetyl-D-galactosamine + 2 UDPgalactose => DTDP + Cytoplasmic O antigen group O:66 repeat unit on undecaprenyl diphosphate carrier + 3 UDP  (cytosol)
   Genes: ADC54982_AT1 or ADC54983_AT1 or ADC54984_AT1 or ADC54985_AT1

197. O antigen flippase
   Cytoplasmic O antigen group O:66 repeat unit on undecaprenyl diphosphate carrier [cytosol] => Cytoplasmic O antigen group O:66 repeat unit on undecaprenyl diphosphate carrier [periplasm]
   Genes: ADC54981_AT1

198. O-antigen group O:66 polymerase yielding a very long O antigen chain length (100 repeat units)
   100 Cytoplasmic O antigen group O:66 repeat unit on undecaprenyl diphosphate carrier => Periplasmic O antigen group O:66 polysaccharide with a very long chain length (100 repeat units) + 99 Undecaprenyl diphosphate  (periplasm)
   Genes: FepE

199. Very long O-antigen consisting of 100 repeat units group O:66 to lipopolysaccharide ligase
   Periplasmic O antigen group O:66 polysaccharide with a very long chain length (100 repeat units) + Core oligosaccharide lipid A => Extracellular lipopolysaccharide group O:66 with a very long O antigen polysaccharide + H+ + Undecaprenyl diphosphate  (periplasm)
   Genes: RfaL

200. Lipopolysaccharide with very long O-antigen consisting of 100 repeat units group O:66 lpt translocase via ATP binding cassette
   Extracellular lipopolysaccharide group O:66 with a very long O antigen polysaccharide [periplasm] => Extracellular lipopolysaccharide group O:66 with a very long O antigen polysaccharide [extracellular space]
   Genes: STM3317 and STM3318 and STM3319 and STM4479 and STM4480

201. O-antigen group O:66 polymerase yielding a short O antigen length (15 repeat units)
   5 Cytoplasmic O antigen group O:66 repeat unit on undecaprenyl diphosphate carrier => Periplasmic O antigen group O:66 polysaccharide with a short chain length (15 repeat units) + 4 Undecaprenyl diphosphate  (periplasm)
   Genes: STM2208

202. Short O-antigen polysaccharide consisting of 15 repeat units group O:66 to lipopolysaccharide ligase
   Periplasmic O antigen group O:66 polysaccharide with a short chain length (15 repeat units) + Core oligosaccharide lipid A => Extracellular lipopolysaccharide group O:66 with a short O antigen polysaccharide + H+ + Undecaprenyl diphosphate  (periplasm)
   Genes: RfaL

203. Lipopolysaccharide with a short O-antigen consisting of 15 repeat units group O:66 lpt translocase via ATP binding cassette
   Extracellular lipopolysaccharide group O:66 with a short O antigen polysaccharide [periplasm] => Extracellular lipopolysaccharide group O:66 with a short O antigen polysaccharide [extracellular space]
   Genes: STM3317 and STM3318 and STM3319 and STM4479 and STM4480

204. O-antigen group O:66 polymerase yielding a long O antigen chain length (25 repeat units)
   25 Cytoplasmic O antigen group O:66 repeat unit on undecaprenyl diphosphate carrier => Periplasmic O antigen group O:66 polysaccharide with a long chain length (25 repeat units) + 24 Undecaprenyl diphosphate  (periplasm)
   Genes: WzzB

205. Long O-antigen consisting of 25 repeat units group O:66 to lipopolysaccharide ligase
   Periplasmic O antigen group O:66 polysaccharide with a long chain length (25 repeat units) + Core oligosaccharide lipid A => Periplasmic lipopolysaccharide group O:66 with a long O antigen polysaccharide + H+ + Undecaprenyl diphosphate  (periplasm)
   Genes: RfaL

206. Lipopolysaccharide with long O-antigen consisting of 25 repeat units group O:66 lpt translocase via ATP binding cassette
   Periplasmic lipopolysaccharide group O:66 with a long O antigen polysaccharide [periplasm] => Periplasmic lipopolysaccharide group O:66 with a long O antigen polysaccharide [extracellular space]
   Genes: STM3317 and STM3318 and STM3319 and STM4479 and STM4480

207. Lumped glycosyltransferase reactions group O:63: galactosyltransferase, glucosyltransferase, acetylgalactosyltransferase, acetyl-quinovosaminyltransferase
   DTDPglucose + DTDP-3-acetamido-alpha-D-fucose + N-acetyl-alpha-D-galactosaminyl-diphospho-ditrans,octacis-undecaprenol + UDP-N-acetyl-D-galactosamine + UDPgalactose => 2 DTDP + Cytoplasmic O antigen group O:63 repeat unit on undecaprenyl diphosphate carrier + 2 UDP  (cytosol)
   Genes: AFW04728_AT1 or AFW04734_AT1 or AFW04736_AT1 or AFW04737_AT1

208. O antigen group O:63 flippase
   Cytoplasmic O antigen group O:63 repeat unit on undecaprenyl diphosphate carrier [cytosol] => Cytoplasmic O antigen group O:63 repeat unit on undecaprenyl diphosphate carrier [periplasm]
   Genes: AFW04733_AT1

209. O-antigen group O:63 polymerase yielding a long O antigen chain length (25 repeat units)
   25 Cytoplasmic O antigen group O:63 repeat unit on undecaprenyl diphosphate carrier => Periplasmic O antigen group O:63 polysaccharide with a long chain length (25 repeat units) + 24 Undecaprenyl diphosphate  (periplasm)
   Genes: AFW04735_AT1 and WzzB

210. Long O-antigen consisting of 25 repeat units group O:63 to lipopolysaccharide ligase
   Periplasmic O antigen group O:63 polysaccharide with a long chain length (25 repeat units) + Core oligosaccharide lipid A => Periplasmic lipopolysaccharide group O:63 with a long O antigen polysaccharide + H+ + Undecaprenyl diphosphate  (periplasm)
   Genes: RfaL

211. Lipopolysaccharide with long O-antigen consisting of 25 repeat units group O:63 lpt translocase via ATP binding cassette
   Periplasmic lipopolysaccharide group O:63 with a long O antigen polysaccharide [periplasm] => Periplasmic lipopolysaccharide group O:63 with a long O antigen polysaccharide [extracellular space]
   Genes: STM3317 and STM3318 and STM3319 and STM4479 and STM4480

Subsystem: Lipopolysaccharide biosynthesis